MNXR99644: ferredoxin oxidoreductase

Reaction: 2 NADH (MNXM10) + an oxidized adrenodoxin (MNXM1195) = a reduced  adrenodoxin (MNXM804) + 2 NAD(+) (MNXM8)
Not balanced or not checked.

The same reaction in each source database:
- ModelSEED rxn10812 (ferredoxin oxidoreductase; FRDO3r): 2 NAD + Reduced adrenodoxin = 2 NADH + Oxidized adrenodoxin
